Drug: Racephenicol (USAN/INN)
KEGG drug D05687
Also called: Dexawin (TN)

## Properties
  Formula: C12H15Cl2NO5S
  Exact mass: 355.0048
  Mol weight: 356.22

## Efficacy
  Antibacterial, Protein biosynthesis inhibitor

## Targets
  50S ribosomal subunit

## Class
  Antibacterial
  DG01576  Amphenicol type antibacterial

## Classification
  Drug groups > Antibacterial > DG01576  Amphenicol type antibacterial
  Antimicrobials > Antibacterials > Protein biosynthesis inhibitor > Amphenicol

## Comment
  Amphenicol derivative

## Cross-references
  CAS: 847-25-6
  PubChem: 47207348
  LigandBox: D05687
  NIKKAJI: J244.817C
